# GJB6
Organism: Homo sapiens
Identifier: O95452
Protein name: Gap junction beta-6 protein

Regulation collected from pathway and interaction resources:
1. GJB2 (Gap junction beta-2 protein) activates GJB6 [HPRD, SPIKE; PMID 14595769, 19047647]
2. E2F4 (Transcription factor E2F4) regulates transcription of GJB6 [HTRIdb; PMID 17531812]
3. SOX9 (Transcription factor SOX-9) induces transcription of GJB6 [Pavlidis2021; PMID 21571253]

Intercellular roles and location: cell surface, gap junction, intracellular, plasma membrane, receptor, transmembrane